Reaction: S-methyl-5'-thioadenosine + (+)-a(S)-butyr-amido-r-butyrolactone + Acyl-carrier protein = S-adenosyl-L-methionine + Butyryl-[acp]
Not balanced or not checked.
Compounds:
- S-methyl-5'-thioadenosine (MNXM1101977; chebi:17509), C11H15N5O3S, charge 0, SMILES CSC[C@H]1O[C@@H](N2C=NC3=C2N=CN=C3N)[C@H](O)[C@@H]1O
- (+)-a(S)-butyr-amido-r-butyrolactone (MNXM587503; chebi:177513), C8H13NO3, charge 0, SMILES CCCC(=O)N[C@H]1CCOC1=O
- Acyl-carrier protein (MNXM740694; keggC:C00229), H4S*, charge 0, SMILES [H]S[*]([H])([H])[H]
- S-adenosyl-L-methionine (MNXM1363767; chebi:59789), C15H23N6O5S, charge 1, SMILES C[S+](CC[C@H]([NH3+])C(=O)[O-])C[C@H]1O[C@@H](N2C=NC3=C2N=CN=C3N)[C@H](O)[C@@H]1O
- Butyryl-[acp] (MNXM728732; chebi:3247), C4H7OS*, charge 0, SMILES [*]SC(=O)CCC

The same reaction in each source database:
- KEGG: Butyryl-[acp] + S-Adenosyl-L-methionine <=> Acyl-carrier protein + 5'-Methylthioadenosine + N-Butyryl-L-homoserine lactone

Names: butyryl-[acyl-carrier protein]:S-adenosyl-L-methionine butyryltranserase (lactone-forming, methylthioadenosine-releasing); acyl-homoserine-lactone synthase
EC numbers: 2.3.1.184 (acyl-homoserine-lactone synthase)
Source identifiers: KEGG R08939
MetaNetX MNXR150460
